Pathway: L-lysine biosynthesis via DAP pathway
Organism: Acinetobacter baumannii (strain SDF)

Class: Amino-acid biosynthesis

Sub-pathway: (S)-tetrahydrodipicolinate from L-aspartate
Step 4 of 4: 4-hydroxy-tetrahydrodipicolinate reductase, gene dapB (ABSDF3633), UniProt B0VPZ8, EC 1.17.1.8
  (S)-2,3,4,5-tetrahydrodipicolinate + NAD(+) + H2O = (2S,4S)-4-hydroxy-2,3,4,5-tetrahydrodipicolinate + NADH + H(+) [RHEA:35323]
  (S)-2,3,4,5-tetrahydrodipicolinate + NADP(+) + H2O = (2S,4S)-4-hydroxy-2,3,4,5-tetrahydrodipicolinate + NADPH + H(+) [RHEA:35331]
  Location: Cytoplasm
  Function: Catalyzes the conversion of 4-hydroxy-tetrahydrodipicolinate (HTPA) to tetrahydrodipicolinate.
  Evidence for the pathway: by sequence model

Sub-pathway: LL-2,6-diaminopimelate from (S)-tetrahydrodipicolinate (succinylase route)
Step 1 of 3: 2,3,4,5-tetrahydropyridine-2,6-dicarboxylate N-succinyltransferase, gene dapD (ABSDF0933), UniProt B0VTA6, EC 2.3.1.117
  (S)-2,3,4,5-tetrahydrodipicolinate + succinyl-CoA + H2O = (S)-2-succinylamino-6-oxoheptanedioate + CoA [RHEA:17325]
  Location: Cytoplasm
  Evidence for the pathway: by sequence model
Step 3 of 3: Succinyl-diaminopimelate desuccinylase, gene dapE (ABSDF0647), UniProt B0VRY3, EC 3.5.1.18
  N-succinyl-(2S,6S)-2,6-diaminopimelate + H2O = (2S,6S)-2,6-diaminopimelate + succinate [RHEA:22608]
  Cofactors: Zn(2+), Co(2+)
  Function: Catalyzes the hydrolysis of N-succinyl-L,L-diaminopimelic acid (SDAP), forming succinate and LL-2,6-diaminopimelate (DAP), an intermediate involved in the bacterial biosynthesis of lysine and meso-diaminopimelic acid, an essential component of bacterial cell walls.
  Evidence for the pathway: by sequence model

Sub-pathway: DL-2,6-diaminopimelate from LL-2,6-diaminopimelate
Step 1 of 1: Diaminopimelate epimerase, gene dapF (ABSDF0851), UniProt B0VT30, EC 5.1.1.7
  (2S,6S)-2,6-diaminopimelate = meso-2,6-diaminopimelate [RHEA:15393]
  Location: Cytoplasm
  Function: Catalyzes the stereoinversion of LL-2,6-diaminopimelate (L,L-DAP) to meso-diaminopimelate (meso-DAP), a precursor of L-lysine and an essential component of the bacterial peptidoglycan.
  Evidence for the pathway: by sequence model
